# Type IIA
Organism: Homo sapiens
Source: UniProt family, subfamily

Members (5):
1. ATP2A1, ATP2A2, ATP2A3, ATP2C1, ATP2C2